Candidate Homo sapiens genes, from OCR of the figure and alias matching: AR, EGFR, EGF

Caption: Proposed site of PEP7 inhibition of the AT1R-Erk1/2 signaling cascade. PEP7 inhibits Erk1/2 activation through the G protein- and PKC-independent β-arrestin pathway.
Paper: Selective inhibition of angiotensin receptor signaling through Erk1/2 pathway by a novel peptide. Jun Liu, et al. Am J Physiol Regul Integr Comp Physiol. 2014 Apr 15;306(8):R619-R626. PMC4043133, F9
Pathway figure: Proposed site of PEP7 inhibition of the AT1R-Erk1/2 signaling cascade
